Candidate Mus musculus genes, from OCR of the figure and alias matching: Smad2, Atf6, Cdh1

Caption: Proposed mechanism of how HP-β-CD attenuates EMT via ER stress in MDA-MB-231 breast cancer cells. HP-β-CD can deplete cholesterol in lipid rafts then regulates TβRI expression negatively to attenuate the TGF-β/Smad signaling pathway, which then activates ER stress, thereby leading to suppression of EMT. HP-β-CD, hydroxypropyl-β-cyclodextrin; EMT, epithelial-to-mesenchymal transition; ER, endoplasmic reticulum; TβRI, TGF receptor; TGF, transforming growth factor; GRP78, binding immunoglobulin protein antibody; ATF6, activating transcription factor 6; UPR, unfolded protein response.
Paper: Hydroxypropyl-β-cyclodextrin attenuates the epithelial-to-mesenchymal transition via endoplasmic reticulum stress in MDA-MB-231 breast cancer cells. Yifan Wu, et al. Mol Med Rep. 2020 Jan;21(1):249-257. PMC6896369, F6
Pathway figure: How HP-Beta-CD attenuates EMT via ER stress in MDA-MB-231 breast cancer cells
